Histone-lysine N-methyltransferase complex, SET1B variant
Organism: Homo sapiens
Complex Portal accession: CPX-7111
Also called: Set1/Ash2 histone methyltransferase complex; Set1B histone methyltransferase complex

Histone lysine methyltransferase complex which methylates lysine-4 on the histone H3 tail at important regulatory regions in the genome and thus modulates chromatin structures and DNA accessibility. Distinct H3K4 methylation states are recognized by chromatin reader modules leading to specific transcription outcomes.

Properties: The SETD1B SET domain adopts a conformation that is inefficient in catalysis, but interaction with the WDR5-RBBP5-ASH2L module results in a conformational change which enhances enzymatic activity. DPY30 functions through ASH2L intrinsically disordered regions to stabilize ASH2L-nucleosome core particle (NCP) interactions and restrict the rotational dynamics of the complex on the NCP. HCFC1/2 subunits may be mutually exclusive in individual complexes. May also include OGT (O15294).

Gene Ontology: histone methyltransferase activity (H3-K4 specific) (GO:0042800); nucleosome binding (GO:0031491); Set1C/COMPASS complex (GO:0048188)

Components:
1. HCFC1 (Host cell factor 1, UniProt P51610)
2. WDR5 (WD repeat-containing protein 5, UniProt P61964), 1 copy
3. RBBP5 (Retinoblastoma-binding protein 5, UniProt Q15291), 1 copy
4. WDR82 (WD repeat-containing protein 82, UniProt Q6UXN9)
5. BOD1L1 (Biorientation of chromosomes in cell division protein 1-like 1, UniProt Q8NFC6)
6. BOD1 (Biorientation of chromosomes in cell division protein 1, UniProt Q96IK1)
7. DPY30 (Protein dpy-30 homolog, UniProt Q9C005), 2 copies
8. CXXC1 (CXXC-type zinc finger protein 1, UniProt Q9P0U4)
9. ASH2L (Set1/Ash2 histone methyltransferase complex subunit ASH2, UniProt Q9UBL3), 1 copy
10. SETD1B (Histone-lysine N-methyltransferase SETD1B, UniProt Q9UPS6), 1 copy
11. HCFC2 (Host cell factor 2, UniProt Q9Y5Z7)

EC: 2.1.1.354
Rhea reactions: RHEA:60260
PDB structures: 3uvo, 4es0, 4RIQ
Evidence: biological system reconstruction evidence based on inference from background scientific knowledge used in manual assertion (ECO:0005547)
References: PMID 22266653, PMID 12670868, PMID 31804488, PMID 23508102, PMID 25998713, PMID 26886794